Ligand: SLC17A8+GLS2
Organism: Homo sapiens

Receptors in cell-cell communication lists:
- GRIA1 (Glutamate receptor 1): listed by CellChatDB v2; Glutamate signalling; non-protein signaling; PMID 24155668, 14612154
- GRIA2 (Glutamate receptor 2): listed by CellChatDB v2; Glutamate signalling; non-protein signaling; PMID 24155668, 14612154
- GRIA3 (Glutamate receptor 3): listed by CellChatDB v2; Glutamate signalling; non-protein signaling; PMID 24155668, 14612154
- GRIA4 (Glutamate receptor 4): listed by CellChatDB v2; Glutamate signalling; non-protein signaling; PMID 24155668, 14612154
- GRIK1 (Glutamate receptor ionotropic, kainate 1): listed by CellChatDB v2; Glutamate signalling; non-protein signaling; PMID 24155668, 14612154
- GRIK1+GRIK4: listed by CellChatDB v2; Glutamate signalling; non-protein signaling; PMID 24155668, 31776169, 32594024
- GRIK1+GRIK5: listed by CellChatDB v2; Glutamate signalling; non-protein signaling; PMID 24155668, 31776169, 32594024
- GRIK2 (Glutamate receptor ionotropic, kainate 2): listed by CellChatDB v2; Glutamate signalling; non-protein signaling; PMID 24155668, 14612154
- GRIK2+GRIK4: listed by CellChatDB v2; Glutamate signalling; non-protein signaling; PMID 24155668, 31776169, 32594024
- GRIK2+GRIK5: listed by CellChatDB v2; Glutamate signalling; non-protein signaling; PMID 24155668, 31776169, 32594024
- GRIK3 (Glutamate receptor ionotropic, kainate 3): listed by CellChatDB v2; Glutamate signalling; non-protein signaling; PMID 24155668, 14612154
- GRIK3+GRIK4: listed by CellChatDB v2; Glutamate signalling; non-protein signaling; PMID 24155668, 31776169, 32594024
- GRIK3+GRIK5: listed by CellChatDB v2; Glutamate signalling; non-protein signaling; PMID 24155668, 31776169, 32594024
- GRIN1+GRIN2A: listed by CellChatDB v2; Glutamate signalling; non-protein signaling; PMID 24155668, 31776169, 32594024
- GRIN1+GRIN2B: listed by CellChatDB v2; Glutamate signalling; non-protein signaling; PMID 24155668, 31776169, 32594024
- GRIN1+GRIN2C: listed by CellChatDB v2; Glutamate signalling; non-protein signaling; PMID 24155668, 31776169, 32594024
- GRIN1+GRIN2D: listed by CellChatDB v2; Glutamate signalling; non-protein signaling; PMID 24155668, 31776169, 32594024
- GRM1 (Metabotropic glutamate receptor 1): listed by CellChatDB v2; Glutamate signalling; non-protein signaling; PMID 24155668, 14612154
- GRM2 (Metabotropic glutamate receptor 2): listed by CellChatDB v2; Glutamate signalling; non-protein signaling; PMID 24155668, 14612154
- GRM3 (Metabotropic glutamate receptor 3): listed by CellChatDB v2; Glutamate signalling; non-protein signaling; PMID 24155668, 14612154
- GRM4 (Metabotropic glutamate receptor 4): listed by CellChatDB v2; Glutamate signalling; non-protein signaling; PMID 24155668, 14612154
- GRM5 (Metabotropic glutamate receptor 5): listed by CellChatDB v2; Glutamate signalling; non-protein signaling; PMID 24155668, 14612154
- GRM6 (Metabotropic glutamate receptor 6): listed by CellChatDB v2; Glutamate signalling; non-protein signaling; PMID 24155668, 14612154
- GRM7 (Metabotropic glutamate receptor 7): listed by CellChatDB v2; Glutamate signalling; non-protein signaling; PMID 24155668, 14612154
- GRM8 (Metabotropic glutamate receptor 8): listed by CellChatDB v2; Glutamate signalling; non-protein signaling; PMID 24155668, 14612154